Reaction: 2 CMP (MNXM1103302) + DS 3 (MNXM13398) = 2 CMP-N-acetyl-beta-neuraminate (MNXM1103953) + (Gal)2(GlcNAc)4(LFuc)1(Man)3(Asn)1 (MNXM174022)
Not balanced or not checked.
Compounds:
- CMP (MNXM1103302; chebi:60377), C9H12N3O8P, charge -2, SMILES NC1=NC(=O)N([C@@H]2O[C@H](COP(=O)([O-])[O-])[C@@H](O)[C@H]2O)C=C1
- DS 3 (MNXM13398; keggG:G00018)
- CMP-N-acetyl-beta-neuraminate (MNXM1103953; chebi:57812), C20H29N4O16P, charge -2, SMILES CC(=O)N[C@H]1[C@H]([C@H](O)[C@H](O)CO)O[C@](OP(=O)([O-])OC[C@H]2O[C@@H](N3C=CC(N)=NC3=O)[C@H](O)[C@@H]2O)(C(=O)[O-])C[C@@H]1O
- (Gal)2(GlcNAc)4(LFuc)1(Man)3(Asn)1 (MNXM174022; seedM:cpd21514)

The same reaction in each source database:
- ModelSEED: 2 CMP-N-acetylneuraminate + (Gal)2(GlcNAc)4(LFuc)1(Man)3(Asn)1 = 2 CMP + DS 3

Names: CMP-N-acetylneuraminate:beta-D-galactosyl 1,4-N-acetyl-beta-D-glucosamine alpha 2,6-N-acetylneuraminyltransferase

Source identifiers: ModelSEED rxn39580
MetaNetX MNXR183047
